# NPHS1 mutation
KEGG variant 4868v1, Homo sapiens
Type: Loss of function
Gene: NPHS1  nephrin precursor

Variations:
  mutations; OmimVar: 602716

Networks:
  IgSF CAM signaling (nt06546)

Diseases:
  Nephrotic syndrome (H01657)

References:
  Lenkkeri U et al. Structure of the gene for congenital nephrotic syndrome of the finnish type (NPHS1) and characterization of mutations. Am J Hum Genet 64:51-61 (1999) PMID:9915943
